Ii blood group antigen biosynthesis
KEGG network element N01678, Homo sapiens
Type: Reference

[Definition]
nLc4Cer -- B3GNT2/3/4 >> B4GALT1/3/4 -> i_antigen -- GCNT2*I -> I_antigen

[Steps]
1) nLc4Cer (Paragloboside) is converted or moved to i_antigen (nLc6Cer) by B3GNT2/3/4 (B3GNT2, B3GNT3, B3GNT4), then B4GALT1/3/4 (B4GALT1, B4GALT3, B4GALT4).
2) i_antigen is converted or moved to I_antigen (iso-nLc8Cer) by GCNT2*I (GCNT2*).

[Variants]
  2651v1 (GCNT2*I)  GCNT2 I allele

[Metabolites]
  Paragloboside (nLc4Cer) (G00050)
  nLc6Cer (G00067)
  iso-nLc8Cer (G00078)

[Genes]
  B3GNT2; UDP-GlcNAc:betaGal beta-1,3-N-acetylglucosaminyltransferase 2 (GeneID 10678)
  B3GNT3; UDP-GlcNAc:betaGal beta-1,3-N-acetylglucosaminyltransferase 3 (GeneID 10331)
  B3GNT4; UDP-GlcNAc:betaGal beta-1,3-N-acetylglucosaminyltransferase 4 (GeneID 79369)
  B4GALT1; beta-1,4-galactosyltransferase 1 (GeneID 2683)
  B4GALT3; beta-1,4-galactosyltransferase 3 (GeneID 8703)
  B4GALT4; beta-1,4-galactosyltransferase 4 (GeneID 8702)
  GCNT2; glucosaminyl (N-acetyl) transferase 2 (I blood group) (GeneID 2651)

[Network maps]
  Blood group carbohydrate antigen biosynthesis (nt06035)

[Pathways]
  Glycosphingolipid biosynthesis - lacto and neolacto series (hsa00601)

[References]
  Yu LC et al. Molecular basis of the adult i phenotype and the gene responsible for the expression of the human blood group I antigen. Blood 98:3840-5 (2001) doi:10.1182/blood.v98.13.3840
  Watanabe K et al. Characterization of a blood group I-active ganglioside. Structural requirements for I and i specificities. J Biol Chem 254:3221-8 (1979) PMID:107170
